A KEGG ortholog group

Reactions catalysed:
* Tetracycline + Coenzyme F420 <=> 5a,11a-Dehydrotetracycline + Reduced coenzyme F420 (R05459)
* Oxytetracycline + Coenzyme F420 <=> 5a,11a-Dehydrooxytetracycline + Reduced coenzyme F420 (R09192)

Pathways:
* Tetracycline biosynthesis (map00253)
* Biosynthesis of type II polyketide products (map01057)
* Metabolic pathways (map01100)
* Biosynthesis of secondary metabolites (map01110)

Modules:
* Tetracycline/oxytetracycline biosynthesis, pretetramide => tetracycline/oxytetracycline (M00780)
* Chlortetracycline biosynthesis, pretetramide => chlortetracycline (M00823)

Functional classification:
* KEGG Orthology (KO) > Brite Hierarchies > Protein families: metabolism > Polyketide biosynthesis proteins
* Enzymes > 1. Oxidoreductases > 1.3  Acting on the CH-CH group of donors > 1.3.98  With other, known, physiological acceptors > 1.3.98.4  this ortholog
* Polyketide biosynthesis proteins > Polyketide tailoring proteins > Others

This ortholog is 5a,11a-dehydrotetracycline reductase.
KEGG ortholog K21301
Symbol: oxyR, ctcR
EC: 1.3.98.4

References:
* Zhang W et al. Engineered biosynthesis of a novel amidated polyketide, using the malonamyl-specific initiation module from the oxytetracycline polyketide synthase. Appl Environ Microbiol 72:2573-80 (2006) doi:10.1128/AEM.72.4.2573-2580.2006
* Wang P et al. Uncovering the enzymes that catalyze the final steps in oxytetracycline biosynthesis. J Am Chem Soc 135:7138-41 (2013) doi:10.1021/ja403516u
